MNXR172861: succinate--CoA ligase (GDP-forming)

Reaction: succinyl-CoA (MNXM1104774) + 8-Azaguanosine-5'-diphosphate (MNXM166695) + phosphate (MNXM9) = 2 H(+) (MNXM1) + succinate (MNXM25) + CoA (MNXM727276) + 8-Azaguanosine-5'-triphosphate (MNXM819773)
Mass and charge balanced.
Compounds:
- succinyl-CoA (MNXM1104774; chebi:57292), C25H35N7O19P3S, charge -5, SMILES CC(C)(COP(=O)([O-])OP(=O)([O-])OC[C@H]1O[C@@H](N2C=NC3=C2N=CN=C3N)[C@H](O)[C@@H]1OP(=O)([O-])[O-])[C@@H](O)C(=O)NCCC(=O)NCCSC(=O)CCC(=O)[O-]
- 8-Azaguanosine-5'-diphosphate (MNXM166695; sabiorkM:24798), C9H14N6O11P2, charge 0, SMILES N=C1N=C(O)C2=NNN([C@@H]3O[C@H](COP(=O)(O)OP(=O)(O)O)[C@@H](O)[C@H]3O)C2=N1
- phosphate (MNXM9; chebi:43474), HO4P, charge -2, SMILES [H]OP(=O)([O-])[O-]
- H(+) (MNXM1; mnx:PROTON), H, charge 1, SMILES [H+]
- succinate (MNXM25; chebi:30031), C4H4O4, charge -2, SMILES O=C([O-])CCC(=O)[O-]
- CoA (MNXM727276; chebi:57287), C21H32N7O16P3S, charge -4, SMILES CC(C)(COP(=O)([O-])OP(=O)([O-])OC[C@H]1O[C@@H](N2C=NC3=C2N=CN=C3N)[C@H](O)[C@@H]1OP(=O)([O-])[O-])[C@@H](O)C(=O)NCCC(=O)NCCS
- 8-Azaguanosine-5'-triphosphate (MNXM819773; sabiorkM:31131), C9H12N6O14P3, charge -3, SMILES N=C1N=C([O-])C2=C(N1)N([C@@H]1O[C@H](COP(=O)(O)OP(=O)(O)OP(=O)([O-])[O-])[C@@H](O)[C@H]1O)N=N2
EC numbers: 6.2.1.4 (succinate--CoA ligase (GDP-forming))

The same reaction in each source database:
- SABIO-RK 15084: Phosphate + Succinyl-CoA + 8-Azaguanosine-5'-diphosphate = Coenzyme A + Succinate + 8-Azaguanosine-5'-triphosphate
